NAD biosynthesis III (from nicotinamide)

2 reactions in ModelSEED biochemistry, ordered through shared intermediates.

1. ATP:nicotinamide-nucleotide adenylyltransferase (rxn00105): ATP + H+ + Nicotinamide ribonucleotide <=> NAD + PPi. EC 2.7.7.1, 2.7.7.18; dG'0 0.6 +/- 0.0 kcal/mol (openTECR)
2. nicotinamide-D-ribonucleotide:diphosphate phospho-alpha-D-ribosyltransferase (rxn00941): PPi + Nicotinamide ribonucleotide <=> H+ + PRPP + Nicotinamide. EC 2.4.2.12

Classes: NAD Biosynthesis; NAD Metabolism; Cofactor, Prosthetic Group, Electron Carrier, and Vitamin Biosynthesis